BAX: innate immunity interactions
Curated in InnateDB. Organism: Homo sapiens.

- BAX interacts with BCL2 (physical association). experimental interaction detection, PMID 9194558; affinity chromatography technology, PMID 14980220; affinity chromatography technology, PMID 15231068; affinity chromatography technology, PMID 8358790; affinity chromatography technology, PMID 20865015; affinity chromatography technology, PMID 21778226; anti tag coimmunoprecipitation, PMID 18981409; anti tag coimmunoprecipitation, epithelial cell, melanoma cell line, PMID 22705850; affinity chromatography technology, PMID 22262057; anti tag coimmunoprecipitation, PMID 17289999; affinity chromatography technology, PMID 10716992; affinity chromatography technology, PMID 23479509
- BAX interacts with E2F1 (physical association; BAX dna). chromatin immunoprecipitation assay, epithelial cell, osteosarcoma cell line, PMID 22480684
- BAX interacts with IRF3 (physical association). pull down, PMID 20360684
- BAX interacts with PRKCZ (physical association). anti bait coimmunoprecipitation, lung, PMID 17525161
- BAX interacts with PTGS2 (physical association; PTGS2 dna, BAX dna). chromatin immunoprecipitation assay, epithelial cell, ovary adenocarcinoma cell line, PMID 21187340
- BAX interacts with Stat3 (physical association). pull down, epithelial cell, embryonic kidney cell line, PMID 24013128
- BAX interacts with YAP1 (physical association; BAX dna). chromatin immunoprecipitation assay, epithelial cell, prostate adenocarcinoma cell, PMID 19137013
- BCL2A1 interacts with BAX (physical association). coimmunoprecipitation, neutrophil, blood, PMID 14766748
- BCL2L1 interacts with BAX (physical association). coimmunoprecipitation, neutrophil, blood, PMID 14766748; affinity chromatography technology, PMID 9824152; affinity chromatography technology, PMID 12853473; affinity chromatography technology, PMID 21852238; affinity chromatography technology, PMID 22072718; anti tag coimmunoprecipitation, melanoma cell line, PMID 22705850; proximity ligation assay, PMID 25241761; affinity chromatography technology, PMID 9027312; anti tag coimmunoprecipitation, PMID 24814347
- Complex of 3 interactors (physical association). anti bait coimmunoprecipitation, lung, PMID 17525161
- Complex of 3 interactors (physical association). anti tag coimmunoprecipitation, epithelial cell, melanoma cell line, PMID 22705850
- EGR1 interacts with BAX (physical association; BAX dna). chromatin immunoprecipitation assay, lymphocyte, chronic myeloid leukemia cell line, PMID 20690147
- EGR1 interacts with BAX (transcriptional regulation; EGR1 dna, BAX dna). electrophoretic mobility supershift assay, epithelial cell, prostate cancer cell line, PMID 19137013; chromatin immunoprecipitation assay, epithelial cell, prostate adenocarcinoma cell, PMID 19137013
- EP300 interacts with BAX (physical association; BAX dna). chromatin immunoprecipitation assays, T cell, T-lymphocyte cell line, PMID 15286281
- EPAS1 interacts with BAX (physical association). anti bait coimmunoprecipitation, epithelial cell, cervical cancer cell line, PMID 17324924
- MCL1 interacts with BAX (physical association). coimmunoprecipitation, neutrophil, blood, PMID 14766748; anti tag coimmunoprecipitation, PMID 18981409; affinity chromatography technology, PMID 19148187; affinity chromatography technology, PMID 21566062
- PPP1CA interacts with BAX (physical association). coimmunoprecipitation, epithelial cell of lung, lung adenocarcinoma cell line, PMID 17274640
- PYCARD physically interacts with BAX (physical interaction). coimmunoprecipitation, epithelial cell, breast adenocarcinoma cell line, PMID 14730312; anti tag coimmunoprecipitation, epithelial cell, osteosarcoma cell line, PMID 14730312; pull down, epithelial cell, breast adenocarcinoma cell line, PMID 14730312
- Phosphorylation of BAX by AKT1 (phosphorylation reaction; AKT1 as enzyme, BAX as enzyme target). in-gel kinase assay, neutrophil, blood, PMID 14766748
- Phosphorylation of BAX by PRKCZ (phosphorylation reaction; PRKCZ as enzyme, BAX as enzyme target). protein kinase assay, alveolar cell, PMID 17525161
- RUNX1 interacts with BAX (physical association; BAX dna). chromatin immunoprecipitation assay, epithelial cell, colorectal cancer cell line, PMID 23148227
- TP53 interacts with BAX (physical association; BAX dna). unspecified method, PMID 7834749; chromatin immunoprecipitation assay, epithelial cell, colorectal cancer cell line, PMID 23148227; chromatin immunoprecipitation assay, epithelial cell, osteosarcoma cell line, PMID 22480684; chromatin immunoprecipitation assay, epithelial cell of lung, lung adenocarcinoma cell line, PMID 20567883; chromatin immunoprecipitation assay, hepatocyte, hepatoma cell line, PMID 19901969